Estrogen biosynthesis in Gallus gallus (Chicken)

Class: Steroid biosynthesis

Member: Dehydrogenase/reductase SDR family member 11, gene DHRS11, UniProt Q71R50, EC 1.1.1.270, 1.1.1.62
  a 3beta-hydroxysteroid + NADP(+) = a 3-oxosteroid + NADPH + H(+) [RHEA:34787]
  17beta-estradiol + NAD(+) = estrone + NADH + H(+) [RHEA:24612]
  17beta-estradiol + NADP(+) = estrone + NADPH + H(+) [RHEA:24616]
  Regulation: Inhibited by flavonoids including apigenin, luteolin, genistein, kaempferol and quercetin and also by carbenoxolone, zearalenone, glycyrrhetinic, curcumin and flufenamic acid.
  Location: Secreted
  Evidence for the pathway: by similarity
